A biosynthetic gene cluster
Organism: Epichloe coenophiala (NCBI taxon 5047)
Biosynthetic class: other
Locus: KC990457.1
Annotation: completeness unknown, quality questionable, entry retired (Entry is spread over multiple contigs).

References: PMID 23744053, PMID 2590279

This cluster makes lolitriol (MIBiG BGC0001282).

Compounds
- lolitriol: C37H49NO7, 619.3509 Da; SMILES CC(C)(O)[C@H]1O[C@H]2CC[C@]3(C)[C@]4(C)[C@H](CC5=C4NC4=C5C5=C(C=C4)C(=O)[C@@H]4[C@@H](C5)C(C)(C)OC4(C)C)CC[C@@]3(O)[C@]22OC2[C@@H]1O; database ids npatlas:NPA016492, pubchem:72734303